Curated lipid reactions of one Bacillus subtilis subsp. subtilis str. 168 enzyme (SwissLipids):

- 1,2-di-(9Z-octadecenoyl)-sn-glycerol + ATP => 1,2-di-(9Z-octadecenoyl)-sn-glycero-3-phosphate + ADP + H+ [RHEA:40328]

Together, these records describe dagK (Diacylglycerol kinase, O31502), Bacillus subtilis subsp. subtilis str. 168.